Thioacetamide (part 1 of 2)
Mus musculus, Comparative Toxicogenomics Database, MeSH D013853

Thioacetamide results in increased expression of mRNA:
- Ccl2, Ccr2, Il1a, Il1b (PMID 36343683)
- Icam1, Timp1, Timp2, Vcam1 (PMID 16126171)
- Krt18, Krt8, Mmp13, Mmp2 (PMID 18395095)
- Ccn2, Pdgfa, Pdgfb (PMID 28560358)
- Fn1, Mmp13, Mmp8 (PMID 16511523)
- Acta2, Hpse (PMID 18458672)
- Casp1, P2rx7 (PMID 32721574)
- Col1a2, Sparc (PMID 23408952)
- Cxcl1, Cxcl2 (PMID 22157104)
- Entpd1, Nt5e (PMID 27899277)
- Lgals3, Mgat5 (PMID 23798564)
- Nos2, Tnf (PMID 15313186)
- Adora2a (PMID 16783407)
- Col1a1 (PMID 11481614)
- Cyp2a5 (PMID 7543189)
- Hmox1 (PMID 15504458)
- Il2 (PMID 30625377)
- Il6 (PMID 18374380)
- Itgb6 (PMID 18221819)
- Mmp9 (PMID 28845018)
- Ptgs2 (PMID 22863721)
- Sult2b1 (PMID 27052460)
- Tgfb1 (PMID 12085344)

Thioacetamide results in increased expression of protein:
- Ager, Hmgb1, Nlrp3, P2rx7 (PMID 32721574)
- Aif1, Gfap, Il1b, Tnf (PMID 31323263)
- Cyp2e1, Gpt, Icam1, Mmp13 (PMID 30625377)
- Fn1, Il6, Tgfb1, Vcam1 (PMID 21969711)
- Ddit3, Plin2, Prdx2 (PMID 27349771)
- Entpd1, Nt5e (PMID 27899277)
- Mt1, Mt2 (PMID 15979673)
- Nos2, Ptgs2 (PMID 15158337)
- Acta2 (PMID 12085344)
- Bax (PMID 20713078)
- Col1a1 (PMID 22863721)
- Cyp2a5 (PMID 9698299)
- Hmox1 (PMID 15504458)
- Nox1 (PMID 28623179)
- Pcna (PMID 16511523)
- Timp1 (PMID 27363783)

Thioacetamide results in increased activity of protein:
- Casp3, Casp9 (PMID 20713078)
- Cyp2a5 (PMID 7543189)
- Gpt (PMID 28800171)
- Il1b (PMID 21969711)
- Mmp2 (PMID 16511523)
- Mmp9 (PMID 28845018)
- Mpo (PMID 24614237)
- Nfe2l2 (PMID 30203046)
- Txnrd1 (PMID 18215477)

Thioacetamide results in decreased expression of protein:
- Bdnf, Gria1, Gria2, Grin2a, Syp (PMID 31323263)
- Cyp2e1, Sod1, Sod2 (PMID 27349771)
- Actb (PMID 18395095)

Thioacetamide results in increased phosphorylation of protein:
- Mapk1, Mapk3 (PMID 20713078)
- Mtor, Rps6kb1 (PMID 27363783)
- Chuk (PMID 21969711)
- Rela (PMID 31323263)

Thioacetamide results in increased expression of protein modified form:
- Atf6 (PMID 27349771)
- Casp1 (PMID 32721574)
- Smad3 (PMID 28623179)

Thioacetamide results in decreased expression of mRNA:
- Actb (PMID 18395095)
- Gpx1 (PMID 18374380)

Thioacetamide results in decreased phosphorylation of protein:
- Creb1, Gsk3b (PMID 31323263)

Thioacetamide results in increased expression of:
- Col1a1 (PMID 28440100)

Thioacetamide results in decreased activity of protein:
- Cyp2e1 (PMID 29763686)

Thioacetamide results in increased degradation of protein:
- Nfkbia (PMID 15313186)

Thioacetamide results in increased expression of mRNA alternative form:
- Vegfa (PMID 18458672)

Interactions in context:
- ACE2 gene mutant form promotes the reaction [Thioacetamide results in increased activity of MMP9 protein] (PMID 28845018)
- ACE2 gene mutant form promotes the reaction [Thioacetamide results in increased expression of COL1A1 mRNA] (PMID 28845018)
- ACE2 gene mutant form promotes the reaction [Thioacetamide results in increased expression of IL6 mRNA] (PMID 28845018)
- ACE2 gene mutant form promotes the reaction [Thioacetamide results in increased expression of MMP9 mRNA] (PMID 28845018)
- ACE2 gene mutant form promotes the reaction [Thioacetamide results in increased expression of TIMP1 mRNA] (PMID 28845018)
- ACE2 gene mutant form promotes the reaction [Thioacetamide results in increased expression of TNF mRNA] (PMID 28845018)
- ACE2 gene mutant form results in increased susceptibility to Thioacetamide (PMID 28845018)
- 2,5-dimethyl-4-benzoquinone inhibits the reaction [Thioacetamide results in increased expression of ACTA2 mRNA] (PMID 31935363)
- 2,5-dimethyl-4-benzoquinone inhibits the reaction [Thioacetamide results in increased expression of ACTA2 protein] (PMID 31935363)
- 2-tert-butyl-4-quinone inhibits the reaction [Thioacetamide results in increased expression of ACTA2 mRNA] (PMID 31935363)
- 2-tert-butyl-4-quinone inhibits the reaction [Thioacetamide results in increased expression of ACTA2 protein] (PMID 31935363)
- 3-(5-(2,3-dichlorophenyl)-1H-tetrazol-1-yl)methylpyridine inhibits the reaction [Thioacetamide results in increased expression of ACTA2 mRNA] (PMID 32721574)
- 3-(5-(2,3-dichlorophenyl)-1H-tetrazol-1-yl)methylpyridine inhibits the reaction [Thioacetamide results in increased expression of ACTA2 protein] (PMID 32721574)
- CNR1 gene mutant form inhibits the reaction [[Ethanol co-treated with Thioacetamide] results in increased expression of ACTA2 mRNA] (PMID 21863215)
- cucurbitacin E inhibits the reaction [Thioacetamide results in increased expression of ACTA2 protein] (PMID 27363783)
- Curcumin inhibits the reaction [Thioacetamide results in increased expression of ACTA2 protein] (PMID 27363783)
- Drugs, Chinese Herbal inhibits the reaction [Thioacetamide results in increased expression of ACTA2 protein] (PMID 18606216)
- Edaravone inhibits the reaction [Thioacetamide results in increased expression of ACTA2 mRNA] (PMID 36343683)
- [Ethanol co-treated with Thioacetamide] results in increased expression of ACTA2 mRNA (PMID 21863215)
- Grape Seed Proanthocyanidins inhibits the reaction [Thioacetamide results in increased expression of ACTA2 mRNA] (PMID 22863721)
- Grape Seed Proanthocyanidins inhibits the reaction [Thioacetamide results in increased expression of ACTA2 protein] (PMID 22863721)
- LEP protein affects the reaction [Thioacetamide results in increased expression of ACTA2 protein] (PMID 12085344)
- Mirtazapine inhibits the reaction [Thioacetamide results in increased expression of ACTA2 protein] (PMID 28623179)
- phenylbenzoquinone inhibits the reaction [Thioacetamide results in increased expression of ACTA2 mRNA] (PMID 31935363)
- phenylbenzoquinone inhibits the reaction [Thioacetamide results in increased expression of ACTA2 protein] (PMID 31935363)
- POMC protein alternative form inhibits the reaction [Thioacetamide results in increased expression of ACTA2 protein] (PMID 16511523)
- thymoquinone inhibits the reaction [Thioacetamide results in increased expression of ACTA2 mRNA] (PMID 31935363)
- thymoquinone inhibits the reaction [Thioacetamide results in increased expression of ACTA2 protein] (PMID 31935363)
- ADORA2A gene mutant form results in decreased susceptibility to Thioacetamide (PMID 16783407)
- 3-(5-(2,3-dichlorophenyl)-1H-tetrazol-1-yl)methylpyridine inhibits the reaction [Thioacetamide results in increased expression of AGER protein] (PMID 32721574)
- Tadalafil inhibits the reaction [Thioacetamide results in increased expression of AIF1 protein] (PMID 31323263)
- AKR1A1 protein affects the reaction [Thioacetamide results in increased activity of GPT protein] (PMID 29763686)
- AKR1A1 protein affects the reaction [Thioacetamide results in increased expression of DDIT3 protein] (PMID 29763686)
- AKR1A1 protein results in increased susceptibility to Thioacetamide (PMID 29763686)
- Thioacetamide inhibits the reaction [SOD1 gene mutant form results in decreased expression of APOB protein] (PMID 27349771)
- TXNIP gene mutant form inhibits the reaction [Thioacetamide results in increased expression of BAX protein] (PMID 20713078)
- [TXNIP gene mutant form co-treated with Thioacetamide] results in increased expression of BCL2 protein (PMID 20713078)
- Tadalafil inhibits the reaction [Thioacetamide results in decreased expression of BDNF protein] (PMID 31323263)
- 3-(5-(2,3-dichlorophenyl)-1H-tetrazol-1-yl)methylpyridine inhibits the reaction [Thioacetamide results in increased expression of CASP1 mRNA] (PMID 32721574)
- 3-(5-(2,3-dichlorophenyl)-1H-tetrazol-1-yl)methylpyridine inhibits the reaction [Thioacetamide results in increased expression of CASP1 protein modified form] (PMID 32721574)
- [TGFBR1 protein results in increased susceptibility to Thioacetamide] which results in increased cleavage of CASP3 protein (PMID 28560358)
- TXNIP gene mutant form inhibits the reaction [Thioacetamide results in increased activity of CASP3 protein] (PMID 20713078)
- TXNIP gene mutant form inhibits the reaction [Thioacetamide results in increased activity of CASP9 protein] (PMID 20713078)
- Edaravone inhibits the reaction [Thioacetamide results in increased expression of CCL2 mRNA] (PMID 36343683)
- [Ethanol co-treated with Thioacetamide] results in increased expression of CCN2 mRNA (PMID 21863215)
- TGFBR1 protein promotes the reaction [Thioacetamide results in increased expression of CCN2 mRNA] (PMID 28560358)
- Edaravone inhibits the reaction [Thioacetamide results in increased expression of CCR2 mRNA] (PMID 36343683)
- Melitten inhibits the reaction [Thioacetamide results in increased phosphorylation of CHUK protein] (PMID 21969711)
- CNR1 gene mutant form affects the reaction [[Ethanol co-treated with Thioacetamide] results in increased expression of NOS2 mRNA] (PMID 21863215)
- CNR1 gene mutant form affects the reaction [[Ethanol co-treated with Thioacetamide] results in increased expression of TNF mRNA] (PMID 21863215)
- CNR1 gene mutant form inhibits the reaction [[Ethanol co-treated with Thioacetamide] results in increased expression of COL1A1 mRNA] (PMID 21863215)
- CNR1 gene mutant form inhibits the reaction [[Ethanol co-treated with Thioacetamide] results in increased expression of MMP2 mRNA] (PMID 21863215)
- CNR1 gene mutant form inhibits the reaction [[Ethanol co-treated with Thioacetamide] results in increased expression of MMP3 mRNA] (PMID 21863215)
- CNR1 gene mutant form inhibits the reaction [[Ethanol co-treated with Thioacetamide] results in increased expression of TGFB1 mRNA] (PMID 21863215)
- CNR1 gene mutant form inhibits the reaction [[Ethanol co-treated with Thioacetamide] results in increased expression of TIMP1 mRNA] (PMID 21863215)
- CNR1 results in increased susceptibility to [Ethanol co-treated with Thioacetamide] (PMID 21863215)
- 2,5-dimethyl-4-benzoquinone inhibits the reaction [Thioacetamide results in increased expression of COL1A1 mRNA] (PMID 31935363)
- 2-tert-butyl-4-quinone inhibits the reaction [Thioacetamide results in increased expression of COL1A1 mRNA] (PMID 31935363)
- 3-(5-(2,3-dichlorophenyl)-1H-tetrazol-1-yl)methylpyridine inhibits the reaction [Thioacetamide results in increased expression of COL1A1 mRNA] (PMID 32721574)
- 3-(5-(2,3-dichlorophenyl)-1H-tetrazol-1-yl)methylpyridine inhibits the reaction [Thioacetamide results in increased expression of COL1A1 protein] (PMID 32721574)
- Drugs, Chinese Herbal inhibits the reaction [Thioacetamide results in increased expression of COL1A1 mRNA] (PMID 18606216)
- Edaravone inhibits the reaction [Thioacetamide results in increased expression of COL1A1 mRNA] (PMID 36343683)
- [Ethanol co-treated with Thioacetamide] results in increased expression of COL1A1 mRNA (PMID 21863215)
- Grape Seed Proanthocyanidins inhibits the reaction [Thioacetamide results in increased expression of COL1A1 mRNA] (PMID 22863721)
- Grape Seed Proanthocyanidins inhibits the reaction [Thioacetamide results in increased expression of COL1A1 protein] (PMID 22863721)
- IL10 protein inhibits the reaction [Thioacetamide results in increased expression of COL1A1 mRNA] (PMID 16126171)
- LEP protein affects the reaction [Thioacetamide results in increased expression of COL1A1 mRNA] (PMID 12085344)
- LEP protein promotes the reaction [Thioacetamide results in increased expression of COL1A1 mRNA] (PMID 11481614)
- MGAT5 protein affects the reaction [Thioacetamide results in increased expression of COL1A1 mRNA] (PMID 23798564)
- Nicotine promotes the reaction [Thioacetamide results in increased expression of COL1A1] (PMID 28440100)
- phenylbenzoquinone inhibits the reaction [Thioacetamide results in increased expression of COL1A1 mRNA] (PMID 31935363)
- POMC protein alternative form inhibits the reaction [Thioacetamide results in increased expression of COL1A1 mRNA] (PMID 16511523)
- [Thioacetamide co-treated with Ethanol] results in increased expression of COL1A1 protein (PMID 16780996)
- [Thioacetamide co-treated with LEP protein] results in increased expression of COL1A1 mRNA (PMID 16097051)
- thymoquinone inhibits the reaction [Thioacetamide results in increased expression of COL1A1 mRNA] (PMID 31935363)
- SPARC protein affects the reaction [Thioacetamide results in increased expression of COL1A2 mRNA] (PMID 23408952)
- Tadalafil inhibits the reaction [Thioacetamide results in decreased phosphorylation of CREB1 protein] (PMID 31323263)
- 3-(5-(2,3-dichlorophenyl)-1H-tetrazol-1-yl)methylpyridine inhibits the reaction [Thioacetamide results in increased expression of CXCL1 mRNA] (PMID 32721574)
- Progesterone promotes the reaction [Thioacetamide results in increased expression of CXCL1 mRNA] (PMID 22157104)
- 3-(5-(2,3-dichlorophenyl)-1H-tetrazol-1-yl)methylpyridine inhibits the reaction [Thioacetamide results in increased expression of CXCL2 mRNA] (PMID 32721574)
- Progesterone promotes the reaction [Thioacetamide results in increased expression of CXCL2 mRNA] (PMID 22157104)
- heme arginate inhibits the reaction [Thioacetamide results in increased activity of CYP2A5 protein] (PMID 7543189)
- CYP2E1 protein affects the reaction [Thioacetamide results in decreased expression of GPX1 mRNA] (PMID 18374380)
- CYP2E1 protein affects the reaction [Thioacetamide results in increased expression of IL6 mRNA] (PMID 18374380)
- CYP2E1 protein affects the reaction [Thioacetamide results in increased expression of NOS2 protein] (PMID 18374380)
- CYP2E1 protein affects the reaction [Thioacetamide results in increased expression of TNF mRNA] (PMID 18374380)
- CYP2E1 protein results in increased metabolism of Thioacetamide (PMID 29763686)
- [CYP2E1 protein results in increased metabolism of Thioacetamide] which results in increased chemical synthesis of thioacetamide-S-oxide (PMID 29763686)
- CYP2E1 protein results in increased susceptibility to Thioacetamide (PMID 18374380)
- ENTPD1 protein results in decreased susceptibility to Thioacetamide (PMID 27899277)
- Melitten inhibits the reaction [Thioacetamide results in increased expression of FN1 protein] (PMID 21969711)
- Tadalafil inhibits the reaction [Thioacetamide results in increased expression of GFAP protein] (PMID 31323263)
- diisopropyl 1,3-dithiol-2-ylidenemalonate inhibits the reaction [Thioacetamide results in increased activity of GPT protein] (PMID 3795300)
- [TGFBR1 protein results in increased susceptibility to Thioacetamide] which results in increased expression of GPT protein (PMID 28560358)
- Tadalafil inhibits the reaction [Thioacetamide results in decreased expression of GRIA1 protein] (PMID 31323263)
- Tadalafil inhibits the reaction [Thioacetamide results in decreased expression of GRIA2 protein] (PMID 31323263)
- Tadalafil inhibits the reaction [Thioacetamide results in decreased expression of GRIN2A protein] (PMID 31323263)
- Tadalafil inhibits the reaction [Thioacetamide results in decreased phosphorylation of GSK3B protein] (PMID 31323263)
- 3-(5-(2,3-dichlorophenyl)-1H-tetrazol-1-yl)methylpyridine inhibits the reaction [Thioacetamide results in increased expression of HMGB1 protein] (PMID 32721574)
- IL10 protein inhibits the reaction [Thioacetamide results in increased expression of ICAM1 mRNA] (PMID 16126171)
- POMC protein alternative form inhibits the reaction [Thioacetamide results in increased expression of ICAM1 mRNA] (PMID 16511523)
- [Thioacetamide co-treated with Ethanol] results in increased expression of ICAM1 protein (PMID 16780996)
- IL10 protein inhibits the reaction [Thioacetamide results in increased expression of PTGS2 protein] (PMID 16126171)
- IL10 protein inhibits the reaction [Thioacetamide results in increased expression of TGFB1 mRNA] (PMID 16126171)
- IL10 protein inhibits the reaction [Thioacetamide results in increased expression of TIMP1 mRNA] (PMID 16126171)
- IL10 protein inhibits the reaction [Thioacetamide results in increased expression of TIMP2 mRNA] (PMID 16126171)
- IL10 protein inhibits the reaction [Thioacetamide results in increased expression of TNF mRNA] (PMID 16126171)
- IL10 protein inhibits the reaction [Thioacetamide results in increased expression of VCAM1 mRNA] (PMID 16126171)
- Edaravone inhibits the reaction [Thioacetamide results in increased expression of IL1A mRNA] (PMID 36343683)
- 3-(5-(2,3-dichlorophenyl)-1H-tetrazol-1-yl)methylpyridine inhibits the reaction [Thioacetamide results in increased expression of and results in increased secretion of IL1B protein] (PMID 32721574)
- Edaravone inhibits the reaction [Thioacetamide results in increased expression of IL1B mRNA] (PMID 36343683)
- Tadalafil inhibits the reaction [Thioacetamide results in increased expression of IL1B protein] (PMID 31323263)
- Thioacetamide results in increased expression of and results in increased secretion of IL1B protein (PMID 32721574)
- Melitten inhibits the reaction [Thioacetamide results in increased expression of IL6 protein] (PMID 21969711)
- Tadalafil inhibits the reaction [Thioacetamide results in increased expression of IL6 protein] (PMID 31323263)
- KRT18 protein affects the reaction [Thioacetamide results in increased expression of MMP13 mRNA] (PMID 18395095)
- KRT18 protein affects the reaction [Thioacetamide results in increased expression of MMP2 mRNA] (PMID 18395095)
- KRT18 protein affects the reaction [Thioacetamide results in increased expression of TIMP1 mRNA] (PMID 18395095)
- Thioacetamide results in increased expression of and results in increased phosphorylation of KRT18 protein (PMID 18395095)
- Thioacetamide results in increased expression of and results in increased phosphorylation of KRT8 protein (PMID 18395095)
- LEP gene mutant form results in decreased susceptibility to Thioacetamide (PMID 12085344)
- LEP protein affects the reaction [Thioacetamide results in increased expression of TGFB1 mRNA] (PMID 12085344)
- LEP protein results in increased susceptibility to Thioacetamide (PMID 12085344)
- MGAT5 protein affects the reaction [Thioacetamide results in increased expression of LGALS3 mRNA] (PMID 23798564)
- LRAT gene mutant form results in decreased susceptibility to Thioacetamide (PMID 24614237)
- retinol acetate inhibits the reaction [LRAT gene mutant form results in decreased susceptibility to Thioacetamide] (PMID 24614237)
- Tadalafil inhibits the reaction [Thioacetamide results in increased phosphorylation of MAPK1 protein] (PMID 31323263)
- TXNIP gene mutant form inhibits the reaction [Thioacetamide results in increased phosphorylation of MAPK1 protein] (PMID 20713078)
- Tadalafil inhibits the reaction [Thioacetamide results in increased phosphorylation of MAPK3 protein] (PMID 31323263)
- TXNIP gene mutant form inhibits the reaction [Thioacetamide results in increased phosphorylation of MAPK3 protein] (PMID 20713078)
- POMC protein alternative form promotes the reaction [Thioacetamide results in increased expression of MMP1 mRNA] (PMID 16511523)
- [Ethanol co-treated with Thioacetamide] results in increased expression of MMP2 mRNA (PMID 21863215)
- POMC protein alternative form promotes the reaction [Thioacetamide results in increased activity of MMP2 protein] (PMID 16511523)
- SPARC protein affects the reaction [Thioacetamide results in increased expression of MMP2 mRNA] (PMID 23408952)
- [Thioacetamide co-treated with Ethanol] results in increased expression of MMP2 protein (PMID 16780996)
- [Ethanol co-treated with Thioacetamide] results in increased expression of MMP3 mRNA (PMID 21863215)
- POMC protein alternative form promotes the reaction [Thioacetamide results in increased expression of MMP8 mRNA] (PMID 16511523)
- MT1 protein affects the susceptibility to Thioacetamide (PMID 15979673)
- MT2 protein affects the susceptibility to Thioacetamide (PMID 15979673)
- cucurbitacin E inhibits the reaction [Thioacetamide results in increased phosphorylation of MTOR protein] (PMID 27363783)
- Curcumin inhibits the reaction [Thioacetamide results in increased phosphorylation of MTOR protein] (PMID 27363783)
- Thioacetamide inhibits the reaction [SOD1 gene mutant form results in decreased expression of NFE2L2 protein] (PMID 27349771)
- POMC protein alternative form inhibits the reaction [Thioacetamide results in increased degradation of NFKBIA protein] (PMID 15313186)
- 3-(5-(2,3-dichlorophenyl)-1H-tetrazol-1-yl)methylpyridine inhibits the reaction [Thioacetamide results in increased expression of NLRP3 protein] (PMID 32721574)
- calpain inhibitor III inhibits the reaction [Thioacetamide results in increased expression of NOS2 mRNA] (PMID 15316131)
- [Ethanol co-treated with Thioacetamide] results in increased expression of NOS2 mRNA (PMID 21863215)
- POMC protein alternative form inhibits the reaction [Thioacetamide results in increased expression of NOS2 mRNA] (PMID 15313186)
- Mirtazapine inhibits the reaction [Thioacetamide results in increased expression of NOX1 protein] (PMID 28623179)
- NT5E protein results in decreased susceptibility to Thioacetamide (PMID 27899277)
- NT5E protein results in increased susceptibility to Thioacetamide (PMID 18263696)
- 3-(5-(2,3-dichlorophenyl)-1H-tetrazol-1-yl)methylpyridine inhibits the reaction [Thioacetamide results in increased expression of P2RX7 mRNA] (PMID 32721574)
- 3-(5-(2,3-dichlorophenyl)-1H-tetrazol-1-yl)methylpyridine inhibits the reaction [Thioacetamide results in increased expression of P2RX7 protein] (PMID 32721574)
- POMC protein alternative form inhibits the reaction [Thioacetamide results in increased expression of PCNA protein] (PMID 16511523)
- TGFBR1 protein promotes the reaction [Thioacetamide results in increased expression of PDGFA mRNA] (PMID 28560358)
- TGFBR1 protein promotes the reaction [Thioacetamide results in increased expression of PDGFB mRNA] (PMID 28560358)
- Thioacetamide promotes the reaction [SOD1 gene mutant form results in increased expression of PLIN2 protein] (PMID 27349771)
- POMC protein alternative form inhibits the reaction [Thioacetamide results in increased expression of and results in increased activity of TIMP1 protein] (PMID 16511523)
